EC 3.2.1.70: glucan 1,6-alpha-glucosidase (BRENDA) (part 2 of 2)
Reaction: Hydrolysis of (1->6)-alpha-D-glucosidic linkages in (1->6)-alpha-D-glucans and derived oligosaccharides

Subunits:
- molecular modeling of enzyme; Bacillus sp. (in: Bacteria) [Noguchi 2003]
- structure is composed of domains N, A, B, C; Arthrobacter globiformis [Mizuno 2004]
- x * 109135, calculated from sequence; Arthrobacter globiformis [MMorimoto 2004]
- x * 120000, SDS-PAGE; Arthrobacter globiformis [MMorimoto 2004]
- x * 66310, calculated from amino acid sequence; Lactiplantibacillus plantarum [Delgado 2017]
- x * 68000, SDS-PAGE; Lactiplantibacillus plantarum [Delgado 2017]
- dimer (crystallography); Saccharolobus solfataricus [Woo 2008]
- monomer (1 * 63000, wild-type enzyme, SDS-PAGE); Streptococcus mutans [Saburi 2006]
- monomer (SDS-PAGE); Arthrobacter globiformis [Okada 1989, Ohya 1980]
- tetramer (crystallography); Saccharolobus solfataricus [Woo 2008]

Molecular weight:
- 109135 Da (x * 109135, calculated from sequence); Arthrobacter globiformis [MMorimoto 2004]
- 120000 Da (PAGE); Arthrobacter globiformis [Okada 1988]
- 120000 Da (x * 120000, SDS-PAGE); Arthrobacter globiformis [MMorimoto 2004]
- 29000 Da (gel filtration); Lipomyces lipofer [Ramos 1983]
- 62000 Da; Streptococcus mutans [Hondoh 2008]
- 63000 Da (wild-type enzyme, gel filtration); Streptococcus mutans [Saburi 2006]
- 70000 Da (gel filtration); Arthrobacter globiformis [Ohya 1980]

pH optimum:
- 4.5-5; Lipomyces lipofer [Ramos 1983]
- 5-6 (the enzyme shows high specific activity between pH 5.0 and 6.0, with no clear maximum); Lactiplantibacillus plantarum [Delgado 2017]
- 5.5; Lactobacillus acidophilus [Moeller 2012]
- 6; Arthrobacter globiformis, Streptococcus mutans [Okada 1989, Okada 1988, Sawai 1976, Saburi 2006, MMorimoto 2004]
- 6 (assay at); Streptococcus mutans [Saburi 2013]

pH range:
- 3-8; Lipomyces lipofer [Ramos 1983]
- 5.5-7.4 (more than 80% of maximal activity betwenn pH 5.5 and pH 7.4); Arthrobacter globiformis [MMorimoto 2004]
- 6-7 (no activity below pH 5.0 or above pH 9.0); Bacillus sp. (in: Bacteria) [Arellano-Carbajal 2002]

Temperature optimum:
- 30 °C; Lactiplantibacillus plantarum [Delgado 2017]
- 37 °C (assay at); Streptococcus mutans [Saburi 2013]
- 39 °C; Lactobacillus acidophilus [Moeller 2012]
- 45 °C; Arthrobacter globiformis, Lipomyces lipofer [Okada 1989, Okada 1988, Ramos 1983, MMorimoto 2004]
- 50 °C (50% of activity at 40°C, 10% of activity at 60°C); Bacillus sp. (in: Bacteria) [Arellano-Carbajal 2002]

Temperature range:
- 20-40 °C (the activity of the enzyme declines sharply before 20°C and after 40°C); Lactiplantibacillus plantarum [Delgado 2017]
- 50 °C (50% of activity at 40°C, 10% of activity at 60°C); Bacillus sp. (in: Bacteria) [Arellano-Carbajal 2002]
- 60 °C (not active above); Lipomyces lipofer [Ramos 1983]

pI:
- 6.5 (recombinant His-tagged enzyme, isoelectric focusing); Lactobacillus acidophilus [Moeller 2012]

pH stability:
- 4-8 (purified recombinant His6-tagged enzyme, over 50% activity remaining); Lactobacillus acidophilus [Moeller 2012]
- 4.5-6; Lipomyces lipofer [Ramos 1983]
- 5-11; Brevibacterium fuscum var. dextranlyticum [Sugiura 1974]
- 5.5-7 (the enzyme is stable between pH 5.5 and 7.0 in the presence of 5 mM Ca2+ after 15 min at 37°C); Streptococcus mutans [Kobayashi 2011]
- 5.5-7.5; Arthrobacter globiformis [Okada 1988]
- 5.5-8.4 (4°C, stable for 18 h); Streptococcus mutans [Saburi 2006]
- 5.8-6.7 (the enzyme is stable between pH 5.8 and 6.7 in the absence of Ca2+ after 15 min at 37°C); Streptococcus mutans [Kobayashi 2011]

Thermal stability:
- 37 °C (purified recombinant His6-tagged enzyme, pH 6.0, inactivation rate constant is 0.0001/min, T1/2 at 37°C is 4.8 days); Lactobacillus acidophilus [Moeller 2012]
- 40 °C (15 min, pH 6.0, stable below); Streptococcus mutans [Saburi 2006]
- 46 °C (the enzyme activity drops to 50% in 5 min at 46°C at 0-1 mM Ca2+, but the presence of 2 mM Ca2+ prolongs this to 30 min and 3-30 mM Ca2+ stabilizes the enzyme so that it retains 70% activity or higher even after 60 min incubation at 46°C); Streptococcus mutans [Kobayashi 2011]
- 50 °C (20 min, 80% of activity); Bacillus sp. (in: Bacteria) [Arellano-Carbajal 2002]
- 50 °C (purified recombinant His6-tagged enzyme, pH 6.0, inactivation rate constant is 0.0152/min, T1/2 at 50°C is 46 min); Lactobacillus acidophilus [Moeller 2012]
- 55 °C (10 min, less than 20% loss of activity); Arthrobacter globiformis [MMorimoto 2004]
- 55 °C (not stable above); Arthrobacter globiformis, Lipomyces lipofer, Brevibacterium fuscum var. dextranlyticum [Okada 1988, Ramos 1983, Sugiura 1974]
- 60 °C (pH 7.2, stable up to, wild type and several deletion mutants); Bacillus sp. (in: Bacteria) [Noguchi 2003]

Crystal structure:
- at a resolution of 2.8 A, TreX crystallized in the dimeric and tetrameric forms, in space groups P3121 and P321, respectively and in complex with an acarbose ligand. Acarbose intermediate is covalently bound to Asp363, occupying subsites -1 to -3; Saccharolobus solfataricus [Woo 2008]
- by hanging drop vapour-diffusion method, using polyethylene glycol 6000 as precipitant; Streptococcus mutans [Saburi 2007]
- crystal structures of DGase in uncomplexed form and a mutant in complex with isomaltotriose, to 2.2 A resolution, by the hanging-drop, vapor-diffusion method at 20°C. The enzyme is composed of three domains, A, B and C, and has a (beta/alpha)8-barrel in domain A. Three catalytic residues are located at the bottom of the active site pocket and the bound isomaltotriose occupies subsites -1 to +2. Hydrogen bonds between Asp60 and Arg398 and O4 atom of the glucose unit at subsite -1 accomplish recognition of the non-reducing end of the bound substrate. The side-chain atoms of Glu371 and Lys275 form hydrogen bonds with the O2 and O3 atoms of the glucose residue at subsite +1; Streptococcus mutans [Hondoh 2008]
- determination of the structure of glucodextranase and of the complex of glucodextranase with acarbose at 2.42 A resolution; Arthrobacter globiformis [Mizuno 2005]
- purified recombinant His-tagged enzyme, sitting drop vapour diffusion method, mixing of 16 mg/ml protein in 20 mM MES-NaOH, pH 6.5, 100 mM NaCl, and 2 mM CaCl2, with reservoir solution containing 20% glycerol, 16% PEG 8000, and 0.1 M MES, pH 6.5, in a 2:1 ratio, room temperature, X-ray diffraction structure determination and analysis at 2.05 A resolution, molecular replacement and modelling; Lactobacillus acidophilus [Moeller 2012]
- sitting drop vapor diffusion method. Mutant E236Q glucosyl-enzyme intermediate are obtained by co-crystallization with 5 mM alpha-D-glucosyl fluoride at 100 mM Tris-HCl (pH 7.5), 200 mM calcium chloride and 18% (w/v) polyethylene glycol (PEG) 6000. The ligand-free E236Q crystals are grown by using 100 mM sodium 4-(2-hydroxyethyl)-1-piperazineethanesulfonic acid (pH 7.4), 200 mM calcium chloride and 18% (w/v) PEG 6000; Streptococcus mutans serotype c [Kobayashi 2015]
- unliganded form and in complex with acarbose; Arthrobacter globiformis [Mizuno 2004]

Cloning:
- dexB, sequence comparisons; Streptococcus mutans [Saburi 2013]
- dexB, sequence comparisons, expression of wild-type and mutant enzymes in Escherichia coli strain BL21(DE3) CodonPlus RIL; Streptococcus mutans [Saburi 2013]
- expressed in Escherichia coli BL21 (DE3) CodonPlus-RIL cells; Streptococcus mutans serotype c [Kobayashi 2015]
- expressed in Escherichia coli BL21(DE3) CodonPlus RIL cells; Streptococcus mutans [Kobayashi 2011]
- expression in Escherichia coli; Arthrobacter globiformis, Streptococcus mutans [MMorimoto 2004, Saburi 2007]
- gene LBA0264, DNA and amino acid sequence determination and analysis, genetic organization, sequence comparisons and phylogenetic tree, the enzyme is encoded in the maltooligosaccharide operon, semiquantitative PCR expression analysis, cloning in Escherichia coli strain TOP10, expression of C-terminally His6-tagged enzyme in Escherichia coli strain BL21(DE3); Lactobacillus acidophilus [Moeller 2012]
- overexpressed as a histidine-tagged protein in Escherichia coli BL21(DE3) cells; Lactiplantibacillus plantarum [Delgado 2017]
- wild-type and mutant enzymes produced in Escherichia coli; Streptococcus mutans [Saburi 2006]
- wild-type and mutant expressed in Escherichia coli BL21 (DE3) CodonPlus RIL containing the expression plasmid derived from pET23d; Streptococcus mutans [Hondoh 2008]

Purification:
- by Ni-chelating column chromatography; Streptococcus mutans [Hondoh 2008]
- by nickel-chelating chromatography with Chelating Sepharose FF; Streptococcus mutans [Saburi 2007]
- Ni-chelating column chromatography and Superdex 200 gel filtration; Streptococcus mutans serotype c [Kobayashi 2015]
- Ni-NTA column chromatography; Lactiplantibacillus plantarum [Delgado 2017]
- recombinant His6-tagged enzyme from Escherichia coli strain BL21(DE3) by nickel affinity chromatography, anion exchange chromatography, and ultrafiltration, to homogeneity; Lactobacillus acidophilus [Moeller 2012]
- wild-type enzyme and mutant enzymes E458Q and E656Q; Arthrobacter globiformis [MMorimoto 2004]

Application:
- bifunctional mechanism of the archaeal glycogen-debranching enzyme TreX, showing alpha-1,4-transferase and alpha-1,6-glucosidase activities; Saccharolobus solfataricus [Woo 2008]
- biotechnology (isolation of a strain producing large amounts of enzyme and able to grow on starch, potential use of strain in shrimp feed production); Bacillus sp. (in: Bacteria) [Arellano-Carbajal 2002]
- medicine (the use of iminosugars is applied in preventing dental caries by inhibiting the activity of the dextran glucosidases); Streptococcus mutans [Zhang 2011]

Names used:
- alpha-1,6-glucosidase; Saccharolobus solfataricus [Woo 2008]
- dextran glucosidase; Streptococcus mutans, Streptococcus mutans serotype c [Saburi 2006, Saburi 2007, Hondoh 2008, Kobayashi 2011, Zhang 2011, Saburi 2013, Kobayashi 2015]
- DGase; Streptococcus mutans [Hondoh 2008]
- GH13_31 glucan 1,6-alpha-glucosidase; Lactobacillus acidophilus [Moeller 2012]
- glucose-forming exodextranase; Arthrobacter globiformis [Khalikova 2005]
- LaGH13_31; Lactobacillus acidophilus [Moeller 2012]
- MalL; Lactiplantibacillus plantarum [Delgado 2017]
- oligo-alpha-1,6-glucosidase; Lactiplantibacillus plantarum [Delgado 2017]
- SMDG; Streptococcus mutans [Saburi 2006, Saburi 2013]
- SMDG (dextran glucosidase from S. mutans, glycoside hydrolase family 13); Streptococcus mutans [Saburi 2007]
- TreX; Saccharolobus solfataricus [Woo 2008]

References:
[Okada 1989] Okada, G.; Unno, T. A Glucodextranase accompanied by glucoamylase activity from Arthrobacter globiformis I42 (1989), Agric. Biol. Chem., 53, 223-228.
[Okada 1988] Okada, G.; Unno, T.; Sawai, T. A simple purification procedure for and further characterization of a glucodextranase from Arthrobacter globiformis I42 (1988), Agric. Biol. Chem., 52, 2169-2176.
[Ramos 1983] Ramos, A.; Spencer-Martins, I. Extracellular glucose-producing exodextranase of the yeast Lipomyces lipofer (1983), Antonie van Leeuwenhoek, 49, 183-190.
[Ohya 1980] Ohya, T.; Suzuki, H.; Sawai, T. Crystallization of exo-1,6-alpha-glucosidase (glucodextranase) from Arthrobacter globiformis I42 (1980), Agric. Biol. Chem., 44, 203-204.
[Sawai 1976] Sawai, T.; Yamaki, T.; Ohya, T. Purification and some properties of Arthrobacter globiformis exo-1,6-alpha-glucosidase (1976), Agric. Biol. Chem., 40, 1293-1299.
[Sugiura 1974] Sugiura, M.; Ito, A.; Yamaguchi, T. Studies on dextranase. II. New exo-dextranase from Brevibacterium fuscum var. Dextranlyticum (1974), Biochim. Biophys. Acta, 350, 61-70.
[Noguchi 2003] Noguchi, A.; Nakayama, T.; Hemmi, H.; Nishino, T. Altering the substrate chain-length specificity of an alpha-glucosidase (2003), Biochem. Biophys. Res. Commun., 304, 684-690.
[Mizuno 2004] Mizuno, M.; Tonozuka, T.; Suzuki, S.; Uotsu-Tomita, R.; Kamitori, S.; Nishikawa, A.; Sakano, Y. Structural insights into substrate specificity and function of glucodextranase (2004), J. Biol. Chem., 279, 10575-10583.
[Arellano-Carbajal 2002] Arellano-Carbajal, F.; Olmos-Soto, J. Thermostable alpha-1,4- and alpha-1,6-glucosidase enzymes from Bacillus sp. isolated from a marine environment (2002), World J. Microbiol. Biotechnol., 18, 791-795.
[Saburi 2006] Saburi, W.; Mori, H.; Saito, S.; Okuyama, M.; Kimura, A. Structural elements in dextran glucosidase responsible for high specificity to long chain substrate (2006), Biochim. Biophys. Acta, 1764, 688-698.
[Mizuno 2005] Mizuno, M.; Tonozuka, T.; Ichikawa, K.; Kamitori, S.; Nishikawa, A.; Sakano, Y. X-ray crystallographic study of glucodextranase from a Gram-positive bacterium, Arthrobacter globiformis I42 (2005), J. Appl. Glycosci., 52, 145-151.
[MMorimoto 2004] MMorimoto, N.; Yasukawa, Y.; Watanabe, K.; Unno, T.; Ito, H.; Matsui, H. Cloning and heterologous expression of a glucodextranase gene from Arthrobacter globiformis I42, and experimental evidence for the catalytic diad of the recombinant enzyme (2004), J. Biosci. Bioeng., 97, 127-130.
[Khalikova 2005] Khalikova, E.; Susi, P.; Korpela, T. Microbial dextran-hydrolyzing enzymes: fundamentals and applications (2005), Microbiol. Mol. Biol. Rev., 69, 306-325.
[Saburi 2007] Saburi, W.; Hondoh, H.; Unno, H.; Okuyama, M.; Mori, H.; Nakada, T.; Matsuura, Y.; Kimura, A. Crystallization and preliminary X-ray analysis of Streptococcus mutans dextran glucosidase (2007), Acta Crystallogr. Sect. F, 63, 774-776.
[Woo 2008] Woo, E.J.; Lee, S.; Cha, H.; Park, J.T.; Yoon, S.M.; Song, H.N.; Park, K.H. Structural Insight into the Bifunctional Mechanism of the Glycogen-debranching Enzyme TreX from the Archaeon Sulfolobus solfataricus (2008), J. Biol. Chem., 283, 28641-28648.
[Hondoh 2008] Hondoh, H.; Saburi, W.; Mori, H.; Okuyama, M.; Nakada, T.; Matsuura, Y.; Kimura, A. Substrate recognition mechanism of alpha-1,6-glucosidic linkage hydrolyzing enzyme, dextran glucosidase from Streptococcus mutans (2008), J. Mol. Biol., 378, 913-922.
[Kobayashi 2011] Kobayashi, M.; Hondoh, H.; Mori, H.; Saburi, W.; Okuyama, M.; Kimura, A. Calcium ion-dependent increase in thermostability of dextran glucosidase from Streptococcus mutans (2011), Biosci. Biotechnol. Biochem., 75, 1557-1563.
[Zhang 2011] Zhang, R.; Zhang, W.; Hu, T. Dextran glucosidase: a potential target of iminosugars in caries prevention (2011), Med. Hypotheses, 76, 574-575.
[Moeller 2012] Moeller, M.S.; Fredslund, F.; Majumder, A.; Nakai, H.; Poulsen, J.C.; Lo Leggio, L.; Svensson, B.; Abou Hachem, M. Enzymology and structure of the GH13_31 glucan 1,6-alpha-glucosidase that confers isomaltooligosaccharide utilization in the probiotic Lactobacillus acidophilus NCFM (2012), J. Bacteriol., 194, 4249-4259.
[Saburi 2013] Saburi, W.; Kobayashi, M.; Mori, H.; Okuyama, M.; Kimura, A. Replacement of the catalytic nucleophile aspartyl residue of dextran glucosidase by cysteine sulfinate enhances transglycosylation activity (2013), J. Biol. Chem., 288, 31670-31677.
[Kobayashi 2015] Kobayashi, M.; Saburi, W.; Nakatsuka, D.; Hondoh, H.; Kato, K.; Okuyama, M.; Mori, H.; Kimura, A.; Yao, M. Structural insights into the catalytic reaction that is involved in the reorientation of Trp238 at the substrate-binding site in GH13 dextran glucosidase (2015), FEBS Lett., 589, 484-489 .
[Delgado 2017] Delgado, S.; Florez, A.B.; Guadamuro, L.; Mayo, B. Genetic and biochemical characterization of an oligo-alpha-1,6-glucosidase from Lactobacillus plantarum (2017), Int. J. Food Microbiol., 246, 32-39 .